Noradrenaline (made or released through DBH+SLC6A2)
Organism: Homo sapiens

Receptors in cell-cell communication lists:
1. ADRA1A (Alpha-1A adrenergic receptor): listed by CellPhoneDB v5; Signaling by Noradrenaline; ligand-receptor
2. ADRA1B (Alpha-1B adrenergic receptor): listed by CellPhoneDB v5; Signaling by Noradrenaline; ligand-receptor
3. ADRA1D (Alpha-1D adrenergic receptor): listed by CellPhoneDB v5; Signaling by Noradrenaline; ligand-receptor
4. ADRA2A (Alpha-2A adrenergic receptor): listed by CellPhoneDB v5; Signaling by Noradrenaline; ligand-receptor
5. ADRA2B (Alpha-2B adrenergic receptor): listed by CellPhoneDB v5; Signaling by Noradrenaline; ligand-receptor
6. ADRA2C (Alpha-2C adrenergic receptor): listed by CellPhoneDB v5; Signaling by Noradrenaline; ligand-receptor
7. ADRB1 (Beta-1 adrenergic receptor): listed by CellPhoneDB v5; Signaling by Noradrenaline; ligand-receptor
8. ADRB2 (Beta-2 adrenergic receptor): listed by CellPhoneDB v5; Signaling by Noradrenaline; ligand-receptor
9. ADRB3 (Beta-3 adrenergic receptor): listed by CellPhoneDB v5; Signaling by Noradrenaline; ligand-receptor